TOB1: innate immunity interactions
Curated in InnateDB. Organism: Homo sapiens.

APP physically associates with TOB1 (physical association). protein array, PMID 21832049